A schematic diagram showing isopentenyl diphosphate and artemisinin biosynthetic pathway (Arsenault et al
Biotechnological approaches for artemisinin production in Artemisia. Waqas Khan Kayani, et al. World J Microbiol Biotechnol. 2018;34(4):54. PMC5871647, F1

A schematic diagram showing isopentenyl diphosphate and artemisinin biosynthetic pathway (Arsenault et al. )
